Type: synthetic organic

Targets:
- 5-HT1B receptor [HTR1B] (antagonist; pKi 7.2; human; PMID 8863519)
- 5-HT1D receptor [HTR1D] (antagonist; pKi 8.6-9.2; human; PMID 9303569, 8967979, 1652050)
- 5-ht1e receptor [HTR1E] (antagonist; pKi 5.6-6.1; human; PMID 8863519, 1608964, 14744596)
- 5-HT1F receptor [HTR1F] (antagonist; pKi 6.5; human; PMID 8380639, 9225282)
- 5-HT1F receptor [Htr1f] (antagonist; pIC50 6.3; rat; PMID 8384716)
- 5-HT2A receptor [HTR2A] (antagonist; pKi 8.6; human; PMID 15322733)
- 5-HT2B receptor [Htr2b] (antagonist; pKi 8.2; rat; PMID 8450835)
- 5-HT2B receptor [HTR2B] (antagonist; pKi 8.8; human; PMID 15322733)
- 5-HT2C receptor [HTR2C] (antagonist, inverse agonist; pKi 8.8; human; PMID 15322733)
- 5-HT5A receptor [HTR5A] (antagonist; pKi 6.2; human; PMID 7988681)
- 5-HT6 receptor [HTR6] (antagonist; pKi 6.4-7.4; human; PMID 8522988, 9730917, 9284367)
- 5-HT6 receptor [Htr6] (antagonist; pKi 6.6-7.5; rat; PMID 7680751, 9225298, 9798944, 9730917)
- 5-HT7 receptor [HTR7] (antagonist; pKi 8.2-8.9; human; PMID 11414657, 9298538, 8226867)
- 5-HT7 receptor [Htr7] (antagonist; pKi 7.5; mouse; PMID 8394987)
- 5-HT7 receptor [Htr7] (antagonist; pKi 7.2-8.7; rat; PMID 8394362, 8397408)

Ligand: metergoline